MNXR102207: 3-Oxo-pimeloyl-[ACP] methyl ester reductase

Reaction: 3-Oxo-pimeloyl-[acyl-carrier protein] methyl ester (MNXM147801) + NADPH (MNXM738702) = NADP(+) (MNXM5) + 3-Hydroxypimeloyl-[acyl-carrier protein] methyl ester (MNXM725917)
Not balanced or not checked.
Compounds:
- 3-Oxo-pimeloyl-[acyl-carrier protein] methyl ester (MNXM147801; biggM:opmeACP)
- NADPH (MNXM738702; chebi:57783), C21H26N7O17P3, charge -4, SMILES NC(=O)C1=CN([C@@H]2O[C@H](COP(=O)([O-])OP(=O)([O-])OC[C@H]3O[C@@H](N4C=NC5=C4N=CN=C5N)[C@H](OP(=O)([O-])[O-])[C@@H]3O)[C@@H](O)[C@H]2O)C=CC1
- NADP(+) (MNXM5; chebi:58349), C21H25N7O17P3, charge -3, SMILES NC(=O)C1=CC=C[N+]([C@@H]2O[C@H](COP(=O)([O-])OP(=O)([O-])OC[C@H]3O[C@@H](N4C=NC5=C4N=CN=C5N)[C@H](OP(=O)([O-])[O-])[C@@H]3O)[C@@H](O)[C@H]2O)=C1
- 3-Hydroxypimeloyl-[acyl-carrier protein] methyl ester (MNXM725917; biggM:hpmeACP)

The same reaction in each source database:
- BiGG OPMEACPR (3-Oxo-pimeloyl-[ACP] methyl ester reductase): 3-Hydroxypimeloyl-[acyl-carrier protein] methyl ester + Nicotinamide adenine dinucleotide phosphate = H+ + Nicotinamide adenine dinucleotide phosphate - reduced + 3-Oxo-pimeloyl-[acyl-carrier protein] methyl ester
